Caption: Oxidative stress is a critical factor in the onset and progression of AF. The susceptibility to paroxysmal AF is increased due to automaticity, triggered activity, and electrophysiological and structural remodeling of pulmonary veins. The arrhythmia triggers are promoted by ROS, which lead to afterdepolarizations. Electrophysiological and anatomical alterations in pulmonary veins cause conduction slowing and altered depolarizing and repolarizing currents, which, in turn, promote reentry-triggered activity. ROS target sarcoplasmic reticulum proteins, causing RyR2 dysfunction and increased Ca2+ leak, activation of NXC in reverse mode, and triggered activity in atrial CMs. Additionally, ROS contribute to AF progression by inducing electrophysiological and structural remodeling in atria. Membrane current flux is altered by ROS, accelerating membrane repolarization and shortening the refractory period, thereby accelerating reentry. In structural remodeling, ROS enhance profibrotic pathways and disarray integral components of gap junctions (connexins), slowing cardiac conduction or increasing conduction heterogeneity, favoring reentry.
Paper: NADPH Oxidases and Oxidative Stress in the Pathogenesis of Atrial Fibrillation. Roberto Ramos-Mondragón, et al. Antioxidants (Basel). 2023 Oct;12(10). PMC10604902, F2
Pathway figure: Oxidative stress is a critical factor in the onset and progression of AF
